Reaction: diphosphate + L-Selenocysteinyl-tRNA(Cys) + AMP = a tRNACys + ATP + L-selenocysteine
Not balanced or not checked.

The same reaction in each source database:
- SABIO-RK: ATP + Selenocysteine + tRNA(Cys) = Diphosphate + AMP + L-Selenocysteinyl-tRNA(Cys)

Names: cysteine--tRNA ligase
EC numbers: 6.1.1.16 (cysteine--tRNA ligase)
Source identifiers: SABIO-RK 9645
MetaNetX MNXR133873
